MAP3K7: innate immunity interactions
Curated in InnateDB. Organism: Homo sapiens.

Complex of 3 interactors (physical association). anti bait coimmunoprecipitation, epithelial cell, cervical cancer cell line, PMID 17277779
Complex of 3 interactors (physical association). anti bait coimmunoprecipitation, monocyte, peripheral blood, PMID 25371197
Complex of 3 interactors (physical association). anti tag coimmunoprecipitation, embryonic kidney cell line, PMID 10094049
Complex of 3 interactors (physical association). coimmunoprecipitation, kidney cell line, PMID 12242293
Complex of 3 interactors (physical association). coimmunoprecipitation, macrophage, ascites, PMID 16831874
Complex of 4 interactors (physical association). anti tag coimmunoprecipitation, epithelial cell, embryonic kidney cell line, PMID 21903422
Complex of 4 interactors (physical association). coimmunoprecipitation, kidney cell line, PMID 12242293
Complex of 4 interactors (physical association). coimmunoprecipitation, kidney cell line, PMID 14633987
Complex of 5 interactors (physical association). anti tag coimmunoprecipitation, epithelial cell, embryonic kidney cell line, PMID 17277779
Complex of 5 interactors (physical association). anti tag coimmunoprecipitation, epithelial cell, embryonic kidney cell line, PMID 21903422
Complex of 6 interactors (physical association). affinity chromatography technology, epithelial cell, embryonic kidney cell line, PMID 18949366
Complex of 6 interactors (physical association). anti tag coimmunoprecipitation, epithelial cell, embryonic kidney cell line, PMID 21903422
EGR1 interacts with MAP3K7 (physical association; MAP3K7 dna). chromatin immunoprecipitation assay, prostate cancer cell line, PMID 19032775
EIF2AK2 physically interacts with MAP3K7 (physical interaction). coimmunoprecipitation, kidney cell line, PMID 12609980
ERLIN1 physically interacts with MAP3K7 (physical interaction). coimmunoprecipitation, kidney cell line, PMID 16893890
FBXW5 interacts with MAP3K7 (physical association). coimmunoprecipitation, epithelial cell, cervical cancer cell line, PMID 19232515; affinity chromatography technology, PMID 19232515
HGS physically interacts with MAP3K7 (physical interaction). anti tag coimmunoprecipitation, kidney cell line, PMID 11397816; pull down, PMID 11397816
HRAS physically interacts with MAP3K7 (physical interaction). anti tag coimmunoprecipitation, epithelial cell, cervical cancer cell line, PMID 11744690
IKBKB physically interacts with MAP3K7 (physical interaction). anti tag coimmunoprecipitation, epithelial cell, cervical cancer cell line, PMID 10187861; anti tag coimmunoprecipitation, kidney cell line, PMID 10807933; enzymatic study, PMID 20932476; enzymatic study, PMID 18456659; enzymatic study, PMID 17363905; enzymatic study, PMID 24270572
IKBKG physically interacts with MAP3K7 (physical interaction). pull down, kidney cell line, PMID 18180283
IRAK1 interacts with MAP3K7 (physical association). coimmunoprecipitation, kidney cell line, PMID 12242293; coimmunoprecipitation, kidney cell line, PMID 17197697; affinity chromatography technology, PMID 19026643; affinity chromatography technology, PMID 12242293; affinity chromatography technology, PMID 17197697; affinity chromatography technology, PMID 23244239
JAZF1 physically interacts with MAP3K7 (physical interaction). two hybrid, PMID 15302198; gst pull down, PMID 15302918; anti tag coimmunoprecipitation, fibroblast, kidney, PMID 15302918
MAP3K3 physically interacts with MAP3K7 (physical interaction). anti tag coimmunoprecipitation, kidney cell line, PMID 16260783; two hybrid, PMID 16260783
MAP3K7 interacts with Il17rd (physical association). anti bait coimmunoprecipitation, epithelial cell, kidney cell line, PMID 15277532
MAP3K7 interacts with RIPK1 (physical association). coimmunoprecipitation, epithelial cell, breast adenocarcinoma cell line, PMID 18570872; affinity chromatography technology, PMID 16543241; affinity chromatography technology, PMID 18570872; affinity chromatography technology, PMID 21606198; affinity chromatography technology, PMID 24434549
MAP3K7 interacts with SASH1 (physical association). coimmunoprecipitation, epithelial cell, embryonic kidney cell line, PMID 23776175; affinity chromatography technology, PMID 23776175
MAP3K7 interacts with TIPRL (physical association). coimmunoprecipitation, neutrophil, peripheral blood mononuclear cell, PMID 20200282
MAP3K7 interacts with UBB (physical association). deubiquitinase assay, T cell, T-lymphocyte cell line, PMID 24816145
MAP3K7 physically interacts with BCL10 (physical interaction). coimmunoprecipitation, T cell, T-lymphocyte cell line, PMID 17189706
MAP3K7 physically interacts with Il17rd (physical interaction). anti tag coimmunoprecipitation, kidney cell line, PMID 15277532; coimmunoprecipitation, kidney cell line, PMID 15277532
MAP3K7 physically interacts with MAP3K5 (physical interaction). two hybrid, PMID 10921914; anti tag coimmunoprecipitation, kidney cell line, PMID 10921914
MAP3K7 physically interacts with Map3k3 (physical interaction). tandem affinity purification, kidney cell line, PMID 18206350
MAP3K7 physically interacts with TRAF3IP2 (physical interaction). anti tag coimmunoprecipitation, kidney cell line, PMID 12089335
MAP3K7 physically interacts with TRAF5 (physical interaction). anti tag coimmunoprecipitation, kidney cell line, PMID 17384642
MAP4K1 physically interacts with MAP3K7 (physical interaction). anti tag coimmunoprecipitation, kidney cell line, PMID 10224067
MAP4K4 physically interacts with MAP3K7 (physical interaction). anti tag coimmunoprecipitation, kidney cell line, PMID 10807933
MAPK8 physically interacts with MAP3K7 (physical interaction). anti tag coimmunoprecipitation, kidney cell line, PMID 11865055; pull down, PMID 11865055
MAVS physically interacts with MAP3K7 (physical interaction). anti tag coimmunoprecipitation, kidney cell line, PMID 16153868
NOD2 physically interacts with MAP3K7 (physical interaction). gst pull down, PMID 17348859; anti tag coimmunoprecipitation, kidney cell line, PMID 15075345; coimmunoprecipitation, monocyte, peripheral blood, PMID 15075345; gst pull down, PMID 15075345; anti tag coimmunoprecipitation, kidney cell line, PMID 17965022; pull down, PMID 17348859; pull down, PMID 15075345
PEBP1 physically interacts with MAP3K7 (physical interaction). anti tag coimmunoprecipitation, fibroblast, kidney, PMID 11585904
PELI1 physically interacts with MAP3K7 (physical interaction). anti tag coimmunoprecipitation, kidney cell line, PMID 12804775
PELI2 physically interacts with MAP3K7 (physical interaction). anti tag coimmunoprecipitation, kidney cell line, PMID 12804775
PPM1B physically interacts with MAP3K7 (physical interaction). anti tag coimmunoprecipitation, fibroblast, kidney, PMID 11104763; coimmunoprecipitation, kidney cell line, PMID 11104763; pull down, PMID 11104763
PRKACA interacts with MAP3K7 (physical association). anti tag coimmunoprecipitation, epithelial cell, embryonic kidney cell line, PMID 25028512
PRKX interacts with MAP3K7 (physical association). anti tag coimmunoprecipitation, epithelial cell, embryonic kidney cell line, PMID 25028512
PTPN6 physically interacts with MAP3K7 (physical interaction). anti tag coimmunoprecipitation, kidney cell line, PMID 17079228
Phosphorylation of IKBKB by MAP3K7 (phosphorylation; MAP3K7 as enzyme, IKBKB as enzyme target). in-gel kinase assay, PMID 11460167
Phosphorylation of MAP2K6 by MAP3K7 (phosphorylation reaction; MAP3K7 as enzyme, MAP2K6 as enzyme target). protein kinase assay, PMID 21220427
Phosphorylation of MAP2K6 by MAP3K7 (phosphorylation; MAP3K7 as enzyme, MAP2K6 as enzyme target). in-gel kinase assay, PMID 11460167
Phosphorylation of MAP3K7 by Camk2a (phosphorylation reaction; Camk2a as enzyme, MAP3K7 as enzyme target). in-gel kinase assay, PMID 18818394
Phosphorylation of MAP3K7 by PTPN6 (dephosphorylation; PTPN6 as enzyme, MAP3K7 as enzyme target). dephosphorylation reaction, PMID 17079228
Phosphorylation of MAP3K7 by PPM1B (dephosphorylation; MAP3K7 as enzyme target, PPM1B as enzyme). in gel phosphatase assay, PMID 11104763
Phosphorylation of MAP3K7 by MAP3K7 (phosphorylation; MAP3K7 as enzyme, MAP3K7 as enzyme target). in-gel kinase assay, PMID 10702308; in-gel kinase assay, PMID 15590691
RBCK1 physically interacts with MAP3K7 (physical interaction). anti tag coimmunoprecipitation, kidney cell line, PMID 17449468
RIPK2 physically interacts with MAP3K7 (physical interaction). anti tag coimmunoprecipitation, kidney cell line, PMID 17348859; anti tag coimmunoprecipitation, kidney cell line, PMID 17965022; coimmunoprecipitation, epithelial cell, colorectal adenocarcinoma cell line, PMID 17965022; anti tag coimmunoprecipitation, kidney cell line, PMID 18079694; anti tag coimmunoprecipitation, kidney cell line, PMID 17947236
ROR2 interacts with MAP3K7 (physical association). coimmunoprecipitation, epithelial cell, embryonic kidney cell line, PMID 18762249; affinity chromatography technology, PMID 18762249
SIVA1 interacts with MAP3K7 (physical association). coimmunoprecipitation, T cell, T-lymphocyte cell line, PMID 19584092; affinity chromatography technology, PMID 19584092
SKIL physically interacts with MAP3K7 (physical interaction). coimmunoprecipitation, keratinocyte, keratinocyte cell line, PMID 17276978; two hybrid, PMID 17276978; anti tag coimmunoprecipitation, kidney cell line, PMID 17276978
SMAD6 physically interacts with MAP3K7 (physical interaction). anti tag coimmunoprecipitation, adrenal medulla cell, pheochromocytoma cell line, PMID 11737269; anti tag coimmunoprecipitation, fibroblast, kidney, PMID 10748100; coimmunoprecipitation, kidney cell line, PMID 11737269
SMAD7 physically interacts with MAP3K7 (physical interaction). anti tag coimmunoprecipitation, fibroblast, kidney, PMID 12589052; coimmunoprecipitation, epithelial cell, prostate adenocarcinoma cell, PMID 12589052
SOCS3 physically interacts with MAP3K7 (physical interaction). anti tag coimmunoprecipitation, kidney cell line, PMID 16543409
STRADB physically interacts with MAP3K7 (physical interaction). anti tag coimmunoprecipitation, kidney cell line, PMID 12048196; coimmunoprecipitation, kidney cell line, PMID 12048196
TAB1 interacts with MAP3K7 (physical association). anti tag coimmunoprecipitation, PMID 16845370; coimmunoprecipitation, neutrophil, peripheral blood mononuclear cell, PMID 20200282; affinity chromatography technology, PMID 14670075; affinity chromatography technology, PMID 12975377; affinity chromatography technology, PMID 10838074; affinity chromatography technology, PMID 21903422; affinity chromatography technology, PMID 19026643; affinity chromatography technology, PMID 12242293; affinity chromatography technology, PMID 22167179; affinity chromatography technology, PMID 8638164; affinity chromatography technology, PMID 20538596; affinity chromatography technology, PMID 19556242; affinity chromatography technology, PMID 19232515; affinity chromatography technology, PMID 18456659; affinity chromatography technology, PMID 20200282; affinity chromatography technology, PMID 15590691; affinity chromatography technology, PMID 12429732; affinity chromatography technology, PMID 16260783; affinity chromatography technology, PMID 10702308; proximity ligation assay, PMID 25241761; affinity chromatography technology, PMID 23934659
TAB1 physically interacts with MAP3K7 (physical interaction). anti tag coimmunoprecipitation, kidney cell line, PMID 10921914; anti tag coimmunoprecipitation, kidney cell line, PMID 12429732; coimmunoprecipitation, kidney cell line, PMID 14670075; anti tag coimmunoprecipitation, epithelial cell, cervical cancer cell line, PMID 10838074; anti tag coimmunoprecipitation, kidney cell line, PMID 10702308; coimmunoprecipitation, epithelial cell, cervical cancer cell line, PMID 15590691; coimmunoprecipitation, kidney cell line, PMID 17348859; tandem affinity purification, PMID 14743216; enzymatic study, PMID 19232515; two hybrid, PMID 8638164; enzymatic study, PMID 20538596; enzymatic study, PMID 10702308; two hybrid, PMID 9878061; two hybrid, PMID 22158122
TAB2 interacts with MAP3K7 (physical association). anti bait coimmunoprecipitation, PMID 16845370; tandem affinity purification, PMID 14743216; coimmunoprecipitation, neutrophil, peripheral blood mononuclear cell, PMID 20200282; affinity chromatography technology, PMID 14633987; affinity chromatography technology, PMID 14670075; affinity chromatography technology, PMID 10882101; affinity chromatography technology, PMID 16603398; affinity chromatography technology, PMID 19955178; affinity chromatography technology, PMID 21903422; affinity chromatography technology, PMID 19026643; affinity chromatography technology, PMID 22167179; affinity chromatography technology, PMID 17384642; affinity chromatography technology, PMID 12242293; affinity chromatography technology, PMID 20538596; affinity chromatography technology, PMID 19556242; affinity chromatography technology, PMID 20194509; affinity chromatography technology, PMID 19232515; affinity chromatography technology, PMID 12609980; affinity chromatography technology, PMID 22081109; affinity chromatography technology, PMID 20200282; anti bait coimmunoprecipitation, PMID 22081109; affinity chromatography technology, PMID 24061540; affinity chromatography technology, PMID 24270572; anti bait coimmunoprecipitation, PMID 22158122
TAB2 physically interacts with MAP3K7 (physical interaction). coimmunoprecipitation, kidney cell line, PMID 15590691; coimmunoprecipitation, kidney cell line, PMID 14670075; anti tag coimmunoprecipitation, kidney cell line, PMID 10882101; coimmunoprecipitation, epithelial cell, breast adenocarcinoma cell line, PMID 17384642; coimmunoprecipitation, kidney cell line, PMID 12609980; coimmunoprecipitation, kidney cell line, PMID 18180283; coimmunoprecipitation, T cell, T-lymphocyte cell line, PMID 16603398; two hybrid, PMID 11259596; two hybrid, PMID 8638164; pull down, PMID 18021073
TAB3 physically interacts with MAP3K7 (physical interaction). anti tag coimmunoprecipitation, kidney cell line, PMID 14633987; coimmunoprecipitation, epithelial cell, breast adenocarcinoma cell line, PMID 17384642; anti tag coimmunoprecipitation, kidney cell line, PMID 17158449; coimmunoprecipitation, kidney cell line, PMID 14670075; pull down, PMID 18021073
TAOK1 physically interacts with MAP3K7 (physical interaction). anti tag coimmunoprecipitation, kidney cell line, PMID 16893890
TAOK2 physically interacts with MAP3K7 (physical interaction). anti tag coimmunoprecipitation, kidney cell line, PMID 16893890
TLR3 physically interacts with MAP3K7 (physical interaction). anti tag coimmunoprecipitation, kidney cell line, PMID 12609980; anti tag coimmunoprecipitation, kidney cell line, PMID 16115877
TNFRSF11A physically interacts with MAP3K7 (physical interaction). anti tag coimmunoprecipitation, kidney cell line, PMID 11809792; coimmunoprecipitation, kidney cell line, PMID 11809792
TNFRSF1A physically interacts with MAP3K7 (physical interaction). coimmunoprecipitation, kidney cell line, PMID 16115877
TRAF2 physically interacts with MAP3K7 (physical interaction). anti tag coimmunoprecipitation, kidney cell line, PMID 17384642; anti tag coimmunoprecipitation, kidney cell line, PMID 14633987
TRAF6 interacts with MAP3K7 (physical association). coimmunoprecipitation, epithelial cell, cervical cancer cell line, PMID 19232515; affinity chromatography technology, PMID 16543409; anti tag coimmunoprecipitation, PMID 19820695; affinity chromatography technology, PMID 14633987; affinity chromatography technology, PMID 10921914; affinity chromatography technology, PMID 10882101; affinity chromatography technology, PMID 19112497; affinity chromatography technology, PMID 10094049; affinity chromatography technology, PMID 11259596; affinity chromatography technology, PMID 18758450; affinity chromatography technology, PMID 12242293; affinity chromatography technology, PMID 19843958; affinity chromatography technology, PMID 22851693; affinity chromatography technology, PMID 12496252; affinity chromatography technology, PMID 19232515; affinity chromatography technology, PMID 12609980; affinity chromatography technology, PMID 16517750; affinity chromatography technology, PMID 22643835; affinity chromatography technology, PMID 24434549; affinity chromatography technology, PMID 22924441
TRAF6 physically interacts with MAP3K7 (physical interaction). anti tag coimmunoprecipitation, kidney cell line, PMID 10882101; coimmunoprecipitation, kidney cell line, PMID 10882101; coimmunoprecipitation, kidney cell line, PMID 11259596; anti tag coimmunoprecipitation, kidney cell line, PMID 14633987; anti tag coimmunoprecipitation, kidney cell line, PMID 10921914; coimmunoprecipitation, epithelial cell, gastric cancer cell line, PMID 16517750; coimmunoprecipitation, kidney cell line, PMID 11809792; coimmunoprecipitation, kidney cell line, PMID 12609980; enzymatic study, PMID 19675569; two hybrid, PMID 19521662
WDR34 interacts with MAP3K7 (physical association). coimmunoprecipitation, epithelial cell, kidney cell line, PMID 19521662; anti tag coimmunoprecipitation, epithelial cell, kidney cell line, PMID 19521662; two hybrid, PMID 19521662; affinity chromatography technology, PMID 19521662
XIAP physically interacts with MAP3K7 (physical interaction). anti tag coimmunoprecipitation, kidney cell line, PMID 12048196; anti tag coimmunoprecipitation, kidney cell line, PMID 11865055; pull down, PMID 11865055
YWHAE interacts with MAP3K7 (physical association). anti tag coimmunoprecipitation, epithelial cell, embryonic kidney cell line, PMID 20462248; affinity chromatography technology, PMID 20462248